# Zilebesiran sodium (JAN/USAN)
KEGG drug D12840

[Properties]
- Formula: C532H678F7N177O321P43S6.43Na
- Exact mass: 17325.4702
- Mol weight: 17333.8797
- Type: Nucleotide RNA interference (RNAi) drug
- Sequence: (RNA 1) uguacucuca uuguggauga cga (RNA 2) gucauccaca augagaguac a

[Efficacy]
- Antihypertensive, Angiotensinogen synthesis reducer

[Targets]
- AGT

[Pathways of the targets]
- Adrenergic signaling in cardiomyocytes (hsa04261)
- Vascular smooth muscle contraction (hsa04270)
- Renin-angiotensin system (hsa04614)
- Renin secretion (hsa04924)

[Cross-references]
- CAS: 2380166-34-5
